7-methoxy-4-trifluoromethylcoumarin
Danio rerio, Comparative Toxicogenomics Database, MeSH C540005

Interactions in context:
- CYP1A protein affects the metabolism of 7-methoxy-4-trifluoromethylcoumarin (PMID 20599672)
- CYP1C1 protein affects the metabolism of 7-methoxy-4-trifluoromethylcoumarin (PMID 20599672)
- CYP1C2 protein affects the metabolism of 7-methoxy-4-trifluoromethylcoumarin (PMID 20599672)
